A KEGG ortholog group

## Pathways
* Taste transduction (map04742)

## Functional classification
* KEGG Orthology (KO) > Brite Hierarchies > Protein families: signaling and cellular processes > G protein-coupled receptors
* G protein-coupled receptors > Class C. Metabotropic glutamate receptor family > Chemoreception > Taste type 1

The ortholog described above: taste receptor type 1 member 1
KEGG ortholog K04624
Symbol: TAS1R1

## Genes in model organisms
* Homo sapiens (human): TAS1R1
* Mus musculus (house mouse): Tas1r1
* Rattus norvegicus (rat): Tas1r1
* Danio rerio (zebrafish): tas1r1

## Cross-references
* GO: 0008527
* TC: 9.A.14.7.5

## References
* Nei M et al. The evolution of animal chemosensory receptor gene repertoires: roles of chance and necessity. Nat Rev Genet 9:951-63 (2008) doi:10.1038/nrg2480
* Kim UK et al. Genetics of human taste perception. J Dent Res 83:448-53 (2004) doi:10.1177/154405910408300603
